MNXR205560: reaction in the MetaNetX namespace

Reaction: 2 5'-deoxyadenosine (MNXM1103313) + 2 adenosine 3',5'-bisphosphate (MNXM1103458) + Lipoyl-[ACP] (MNXM1563794) + 2 L-methionine (MNXM738804) = 2 3'-phosphoadenylyl sulfate (MNXM1104555) + 2 S-adenosyl-L-methionine (MNXM1363767) + Octanoyl-ACP (MNXM1563644)
Not balanced or not checked.
Compounds:
- 5'-deoxyadenosine (MNXM1103313; chebi:17319), C10H13N5O3, charge 0, SMILES C[C@H]1O[C@@H](N2C=NC3=C2N=CN=C3N)[C@H](O)[C@@H]1O
- adenosine 3',5'-bisphosphate (MNXM1103458; chebi:58343), C10H11N5O10P2, charge -4, SMILES NC1=NC=NC2=C1N=CN2[C@@H]1O[C@H](COP(=O)([O-])[O-])[C@@H](OP(=O)([O-])[O-])[C@H]1O
- Lipoyl-[ACP] (MNXM1563794; vmhM:M02397), C8H13OS3*, charge 0, SMILES [*]SC(=O)CCCC[C@@H]1CCSS1
- L-methionine (MNXM738804; chebi:57844), C5H11NO2S, charge 0, SMILES CSCC[C@H]([NH3+])C(=O)[O-]
- 3'-phosphoadenylyl sulfate (MNXM1104555; chebi:58339), C10H11N5O13P2S, charge -4, SMILES NC1=NC=NC2=C1N=CN2[C@@H]1O[C@H](COP(=O)([O-])OS(=O)(=O)[O-])[C@@H](OP(=O)([O-])[O-])[C@H]1O
- S-adenosyl-L-methionine (MNXM1363767; chebi:59789), C15H23N6O5S, charge 1, SMILES C[S+](CC[C@H]([NH3+])C(=O)[O-])C[C@H]1O[C@@H](N2C=NC3=C2N=CN=C3N)[C@H](O)[C@@H]1O
- Octanoyl-ACP (MNXM1563644; vmhM:HC01595), C8H15OS*, charge 0, SMILES [*]SC(=O)CCCCCCC

The same reaction in each source database:
- VMH HMR_6400: 2 h + 2 Phosphoadenosine phosphosulfate + 2 S-Adenosyl-L-methionine + Octanoyl-ACP => 2 adenosine 3,5-bismonophosphate(4-) + 2 L-methionine + 2 5-Deoxyadenosine + Lipoyl-[ACP]
